RABIF (RAB interacting factor)
Signalling relations curated in SPIKE. Organism: Homo sapiens.

Member of: GEFs (family)
Upstream: MIR122 inhibits (-) RABIF. Luciferase activity assay [Tsai 2009, PMID 19296470]
Interacts with: LAMTOR5 (IP) [PMID 16169070]; UTP14A (IP) [PMID 16169070]; KYAT3 (Y2H) [PMID 16169070]; RAB8A [PMID 16541104]